Chlorprothixene H1 Antihistamine Smooth Muscle Relaxation Action Pathway (SMP0174962, PW176648)

Organism: Homo sapiens
Category: Metabolite Pathway / Drug Action

Description
Chlorprothixene is a typical antipsychotic drug of the thioxanthene (tricyclic) class. Chlorprothixene exerts strong blocking effects by blocking the 5-HT2 D1, D2, D3, histamine H1, muscarinic and alpha1 adrenergic receptors. H1-antihistamines interfere with the agonist action of histamine at the H1 receptor and are administered to attenuate inflammatory process in order to treat conditions such as allergic rhinitis, allergic conjunctivitis, and urticaria. H1-antihistamines act on H1 receptors in T-cells to inhibit the immune response, in blood vessels to constrict dilated blood vessels, and in smooth muscles of lungs and intestines to relax those muscles. Allergies causes blood vessel dilation which causes swelling (edema) and fluid leakage. Chlorprothixene also inhibits the H1 histamine receptor on bronchiole smooth muscle myocytes. This normally activates the Gq signalling cascade which activates phospholipase C which catalyzes the production of Inositol 1,4,5-trisphosphate (IP3) and Diacylglycerol (DAG). Because of the inhibition, IP3 doesn't activate the release of calcium from the sarcoplasmic reticulum, and DAG doesn't activate the release of calcium into the cytosol of the endothelial cell. This causes a low concentration of calcium in the cytosol, and it, therefore, cannot bind to calmodulin. Calcium bound calmodulin is required for the activation of myosin light chain kinase. This prevents the phosphorylation of myosin light chain 3, causing an accumulation of myosin light chain 3. This causes muscle relaxation, opening up the bronchioles in the lungs, making breathing easier.

Proteins
Protein kinase C alpha type (PRKCA, P17252); Myosin light chain kinase, smooth muscle (MYLK, Q15746); Histamine H1 receptor (HRH1, P35367); Voltage-dependent P/Q-type calcium channel subunit alpha-1A (CACNA1A, O00555); Voltage-dependent L-type calcium channel subunit beta-1 (CACNB1, Q02641); Voltage-dependent calcium channel subunit alpha-2/delta-2 (CACNA2D2, Q9NY47); Inositol 1,4,5-trisphosphate receptor type 1 (ITPR1, Q14643); Myosin light chain 3 (MYL3, P08590); Calmodulin-1 (CALM1, P0DP23); Phospholipase; Calmodulin; Kinase

Genes in the diagram
GNAQ, PLCB1, PPP1CB

Compounds and other labels in the diagram
Calcium; Chlorprothixene; diacylglycerol; Histamine; Inhibition; Inositol 1,4,5-trisphosphate; Magnesium; Manganese; Phosphatidylinositol 4,5-bisphosphate; Protein

References
PMID 29126136, PMID 17139284, PMID 17016423, PMID 6387510, PMID 6385987, PMID 7925473, PMID 12508121, PMID 3417683, PMID 3357795, PMID 2789520, PMID 11118617, PMID 10760467, PMID 9628581, PMID 10198165, PMID 8575746, PMID 9160829